# RpoN regulon

Organism: Desulfohalobium retbaense DSM 5692
Source: RegPrecise 3
Regulator type: Transcription factor
Size: 70 genes in 15 operons
Method: comparative genomics reconstruction; positions are relative to the first gene's start codon

Regulated operons:
- adh-hdrC-hdrB-hdrA-hdrD-Dret_0194-Dret_0193-Dret_0192-Dret_0191. Site: TTTGGCCCGATATTTGCTC at -95 (score 4.9). Genes: adh (Dret_0199): alcohol dehydrogenase, iron-containing( EC:1.1.1.1 ); hdrC (Dret_0198): CoB--CoM heterodisulfide reductase subunit C (EC 1.8.98.1); hdrB (Dret_0197): CoB--CoM heterodisulfide reductase subunit B (EC 1.8.98.1); hdrA (Dret_0196): CoB--CoM heterodisulfide reductase subunit A (EC 1.8.98.1); hdrD (Dret_0195): CoB--CoM heterodisulfide reductase subunit D (EC 1.8.98.1); Dret_0194: Coenzyme F420-reducing hydrogenase, beta subunit; Dret_0193: heterodisulfide reductase, iron-sulfur binding subunit, putative; Dret_0192: Heterodisulfide reductase, cytochrome reductase subunit; Dret_0191: Rubrerythrin.
- Dret_1220-Dret_1219. Site: TTTGGTTTGCTTTTTGCTT at -147 (score 4.6). Genes: Dret_1220: membrane protein, putative; Dret_1219: hypothetical protein.
- Dret_0164-Dret_0165. Site: ATCGGAACGGATATTGCTT at -82 (score 4.6). Genes: Dret_0164: 4Fe-4S ferredoxin iron-sulfur binding domain protein; Dret_0165: iron-sulfur cluster-binding protein.
- Dret_0167-Dret_0166. Site: TCAGGCATATAAATTGCTT at -228 (score 4.1). Genes: Dret_0167: cytochrome c family protein; Dret_0166: Cytochrome B561.
- amt-glnB. Site: ATTGGCCCCATCCTTGCTA at -70 (score 4.8). Genes: amt (Dret_0113): Ammonium transporter; glnB (Dret_0112): Nitrogen regulatory protein P-II.
- flhF-fleN-fliA-Dret_0592-flgF-flgG-flgA-flgH-flgI-flgJ. Site: GACGGAACGGTATTTGCCC at -92 (score 4.2). Genes: flhF (Dret_0589): Flagellar biosynthesis protein FlhF; fleN (Dret_0590): Flagellar synthesis regulator FleN; fliA (Dret_0591): RNA polymerase, sigma 28 subunit, FliA/WhiG; Dret_0592: methyl-accepting chemotaxis sensory transducer; flgF (Dret_0593): Flagellar basal-body rod protein FlgF; flgG (Dret_0594): Flagellar basal-body rod protein FlgG; flgA (Dret_0595): Flagellar basal-body P-ring formation protein FlgA; flgH (Dret_0596): Flagellar L-ring protein FlgH; flgI (Dret_0597): Flagellar P-ring protein FlgI; flgJ (Dret_0598): Flagellar protein FlgJ [peptidoglycan hydrolase] (EC 3.2.1.-).
- lldP-glcD-glcF-por-pta-ackA-DVU3031-lldG-lldEF. Site: TATGGCATGGATATTGAAT at -90 (score 4.5). Genes: lldP (Dret_1039): L-lactate permease; glcD (Dret_1038): Glycolate dehydrogenase (EC 1.1.99.14), subunit GlcD; glcF (Dret_1037): Glycolate dehydrogenase (EC 1.1.99.14), iron-sulfur subunit GlcF; por (Dret_1036): Pyruvate-flavodoxin oxidoreductase (EC 1.2.7.-); pta (Dret_1035): Phosphate acetyltransferase (EC 2.3.1.8); ackA (Dret_1034): Acetate kinase (EC 2.7.2.1); DVU3031 (Dret_1033): BioD-like N-terminal domain of phosphotransacetylase; lldG (Dret_1032): L-lactate dehydrogenase, hypothetical protein subunit LldG; lldEF (Dret_1031): L-lactate dehydrogenase, Fe-S oxidoreductase subunit LldE / L-lactate dehydrogenase, Iron-sulfur cluster-binding subunit LldF.
- zraP-Dret_2391-Dret_2392. Site: TTTGGCACGCCCAATGCAT at -78 (score 5). Genes: zraP (Dret_2390): Zinc resistance-associated protein; Dret_2391: PAS/PAC sensor signal transduction histidine kinase; Dret_2392: two component, sigma54 specific, transcriptional regulator, Fis family.
- amt-glnB-glnD. Site: TTTGGCACCTCTCTTGCCT at -53 (score 5.1). Genes: amt (Dret_2267): Ammonium transporter; glnB (Dret_2268): Nitrogen regulatory protein P-II; glnD (Dret_2269): [Protein-PII] uridylyltransferase (EC 2.7.7.59).
- lpxC. Site: CGTGGAATGATTTTTGCTT at -40 (score 4.9). Genes: lpxC (Dret_2081): UDP-3-O-[3-hydroxymyristoyl] N-acetylglucosamine deacetylase (EC 3.5.1.-).
- ald. Site: TTTGGCAAAGTTTGTGCAT at -210 (score 4.6). Genes: ald (Dret_1485): Alanine dehydrogenase (EC 1.4.1.1).
- motA-motB-fliL-fliM-fliN-fliO-fliP-fliQ-fliR-flhB-flhA. Site: GCTGGCATAATTTATGCTA at -51 (score 4.5). Genes: motA (Dret_0578): Flagellar motor rotation protein MotA; motB (Dret_0579): Flagellar motor rotation protein MotB; fliL (Dret_0580): Flagellar basal body-associated protein FliL; fliM (Dret_0581): Flagellar motor switch protein FliM; fliN (Dret_0582): Flagellar motor switch protein FliN; fliO (Dret_0583): Flagellar biosynthesis protein FliO; fliP (Dret_0584): Flagellar biosynthesis protein FliP; fliQ (Dret_0585): Flagellar biosynthesis protein FliQ; fliR (Dret_0586): Flagellar biosynthesis protein FliR; flhB (Dret_0587): Flagellar biosynthesis protein FlhB; flhA (Dret_0588): Flagellar biosynthesis protein FlhA.
- Dret_0446-DVU2108-Dret_0444. Site: ATCGGCACGGACATTGCTA at -67 (score 4.8). Genes: Dret_0446: hypothetical protein; DVU2108 (Dret_0445): Dinitrogenase iron-molybdenum cofactor biosynthesis protein; Dret_0444: putative cytoplasmic protein.
- flgB-flgC-fliE. Site: TAGGGCTCAGGTGTTGCCT at -159 (score 3.5). Genes: flgB (Dret_0653): Flagellar basal-body rod protein FlgB; flgC (Dret_0654): Flagellar basal-body rod protein FlgC; fliE (Dret_0655): Flagellar hook-basal body complex protein FliE.
- fliF-fliG-fliH-fliI-fliJ-flbB-fliK-flgD-flgE. Sites: ATTGGAGCACTTTTTGCTC at -290 (score 4.5); TATGGCGTGGTATTTGCAT at -130 (score 4.7). Genes: fliF (Dret_0569): Flagellar M-ring protein FliF; fliG (Dret_0570): Flagellar motor switch protein FliG; fliH (Dret_0571): Flagellar assembly protein FliH; fliI (Dret_0572): flagellar protein export ATPase FliI; fliJ (Dret_0573): Flagellar biosynthesis chaperone FliJ; flbB (Dret_0574): Flagellar protein FlbB; fliK (Dret_0575): flagellar hook-length control protein; flgD (Dret_0576): flagellar hook capping protein; flgE (Dret_0577): fagellar hook-basal body protein.

Biological process: Zinc homeostasis; Nitrogen metabolism; Motility; Metabolite transport; Intercellular adhesion; Cell wall metabolism
Regulator family: Sigma54
Regulator locus tag: Dret_1601
Regulog: RpoN - Desulfovibrionales
